iACB23LX: Novel high-quality model of A. baumannii ATCC 17978 (BioModels MODEL2309120001): Glycerophospholipid metabolism
Organism: Acinetobacter baumannii ATCC 17978
5 reactions and 5 genes.

reaction | equation | compartment | EC | gene rule | PMID
Glycerophosphodiester phosphodiesterase (Glycerophosphocholine) | Sn-Glycero-3-phosphocholine + H2O => Choline + Glycerol 3-phosphate + H+ | cytosol | 3.1.4.2, 3.1.4.46 | YP_001085679.1 or YP_001085887.1 | -
Glycerol 3 phosphate dehydrogenase  NAD | Dihydroxyacetone phosphate + H+ + Nicotinamide adenine dinucleotide - reduced <=> Glycerol 3-phosphate + Nicotinamide adenine dinucleotide | cytosol | 1.1.1.8, 1.1.1.94 | YP_001085282.1 | -
Glycerol-3-phosphate dehydrogenase (NADP) | Glycerol 3-phosphate + Nicotinamide adenine dinucleotide phosphate <=> Dihydroxyacetone phosphate + H+ + Nicotinamide adenine dinucleotide phosphate - reduced | cytosol | 1.1.1.94 | YP_001085282.1 | -
Glycerophosphodiester phosphodiesterase (Glycerophosphoethanolamine) | Sn-Glycero-3-phosphoethanolamine + H2O => Ethanolamine + Glycerol 3-phosphate + H+ | cytosol | 3.1.4.2, 3.1.4.46 | YP_001085679.1 or YP_001085887.1 | -
Ethanolamine ammonia-lyase | Ethanolamine => Acetaldehyde + Ammonium | cytosol | 4.3.1.7 | YP_001085133.1 and YP_001085135.1 | -